Knl1 (MGI:MGI:1923714)
Organism: Mus musculus
Type: Gene Ontology causal activity model

Annotated activities:
- Knl1 acts causally upstream of or within protein localization to kinetochore [sequence orthology: GO_REF:0000008]
- Knl1 has no recorded molecular function [no data found: GO_REF:0000015]